NAB2 (Homo sapiens): relations recorded in Comparative Toxicogenomics Database

NAB2 is affected by 17beta-estradiol [PMID 14699072, 15598610, 23019147, 25210133, 31614463, 31646340]; Arsenic Trioxide [PMID 15761015, 20458559]; Delta(9)-tetrahydrocannabinol [PMID 29691375]; FR900359 [PMID 37730182]; N,N,N',N'-tetrakis(2-pyridylmethyl)ethylenediamine [PMID 12756304]; Silver [PMID 26014281]; Zinc deficiency [PMID 18593933]; afimoxifene [PMID 21233418]; arsenite(3-) [PMID 31646340]; benzene [PMID 19162166]; benzo[a]pyrene [PMID 32234424]; bortezomib [PMID 20977926]; cadmium atom [PMID 31646340]; caffeine [PMID 35688186]; cisplatin [PMID 27392435]; copper(II) sulfate [PMID 19549813]; coumarin [PMID 35688186]; cyclosporin A [PMID 25562108]; dexamethasone [PMID 25047013]; estrogen [PMID 21233418]; fulvestrant [PMID 31646340]; genistein [PMID 23019147]; hexamethylene diisocyanate [PMID 25445006]; hydrogen peroxide [PMID 20044591]; imatinib methanesulfonate [PMID 21935477].
NAB2 is affected by leflunomide [PMID 28988120]; sunitinib [PMID 31533062]; temozolomide [PMID 31758290]; torcetrapib [PMID 23228038]; zinc sulfate [PMID 12756304].